Reactions and enzymes of one metabolic pathway
1. (R)-2,3-dihydroxypropane-1-sulfonate + 2 NAD+ + H2O = (R)-3-sulfolactate + 2 NADH + 2 H+
   enzyme: sulfopropanediol 3-dehydrogenase (EC 1.1.1.308)
   note: natural substrates
   ids: MetaCyc RXN-11727; BRENDA BR49273,BS406975
2. (2S)-2,3-dihydroxypropane-1-sulfonate + NADP+ = 1-hydroxy-2-oxo-3-sulfopropane + NADPH + H+
   enzyme:  (EC 1.1.1)
   note: natural substrates
   ids: MetaCyc RXN-11728
3. (2R)-3-sulfopropanediol + NAD+ = 1-hydroxy-2-oxo-3-sulfopropane + NADH + H+
   enzyme:  (EC 1.1.1)
   note: natural substrates
   ids: MetaCyc RXN-11729
Gene names in square brackets are Swiss-Prot proteins with that EC number.

Pathway: 3-sulfopropanediol degradation I (MetaCyc pathway; reactions matched in BKMS-react)